# Catalpalactone
KEGG compound C16929

Properties:
  Formula: C15H14O4
  Exact mass: 258.0892
  Mol weight: 258.27

Cross-references:
  CAS: 1585-68-8
  PubChem: 96023421
  ChEBI: 80804
  KNApSAcK: C00000738
  J-GLOBAL: J13.166K
